L-765314
Type: synthetic organic

Targets:
- α1B-adrenoceptor [Adra1b] (antagonist; pKi 8.3; rat; PMID 9548811)
- α1B-adrenoceptor [ADRA1B] (antagonist, selective; pKi 7.7; human; PMID 9548811)